Organism: Staphylococcus epidermidis

Member: Epidermin leader peptide-processing serine protease EpiP, gene epiP, UniProt P30199, EC 3.4.21.-
  Function: Protease which cleaves the matured lantibiotic from the modified prepeptide.

Pathway: epidermin biosynthesis (antibiotic biosynthesis) in Staphylococcus epidermidis.
